Relations of Homo sapiens COMMD8 in Comparative Toxicogenomics Database, through Pathway Commons
This database curates links between chemicals and genes. Its gene-to-gene pairs are inferred by rule, often only because both genes are linked to the same chemical, so the cited papers may not show a direct effect.

COMMD8 is affected by 17beta-estradiol [PMID 22574217]; CGP 52608 [PMID 28238834]; Gold [PMID 25523186]; Lactic Acid [PMID 30851411]; N(alpha)-methyl-L-tryptophan [PMID 31054353]; aflatoxin B1 [PMID 20106945]; aristolochic acid A [PMID 33212167]; copper(II) chloride [PMID 17211630]; copper(II) sulfate [PMID 19549813]; dicrotophos [PMID 28302478]; diethylstilbestrol [PMID 36621641]; disodium selenite [PMID 18175754]; hydrogen peroxide [PMID 20044591]; ivermectin [PMID 32959892]; perfluorooctane-1-sulfonic acid [PMID 27153767]; quercetin [PMID 21632981]; valproic acid [PMID 23179753, 24935251, 25979313, 28001369, 29154799]; vorinostat [PMID 27188386].
COMMD8 is in a complex with RORA.